Impact of a Faulty Germinal Center Reaction on the Pathogenesis of Primary Diffuse Large B Cell Lymphoma of the Central Nervous System
Impact of a Faulty Germinal Center Reaction on the Pathogenesis of Primary Diffuse Large B Cell Lymphoma of the Central Nervous System. Manuel Montesinos-Rongen, et al. Cancers (Basel). 2021 Dec;13(24):6334. PMC8699297, F2

Major pathways involved in PCNSL pathogenesis. Various molecular alterations converge on the B cell receptor (BCR) pathway, which is tonically activated. This is complemented by the Toll-like receptor (TLR) pathway, which is activated by mutated MYD88, a master signaling instance of the TLR pathway. CD79B, encoding part of the BCR complex, is the second most frequently mutated gene in PCNSL. Several other genes that regulate the BCR pathway are mutated in a characteristic manner; genes with an inhibitory effect are rendered non-functional and genes activating the BCR pathway are constitutively activated. The BCM complex, consisting of BCL10, CARD11, and MALT1, functions as a gatekeeper of the NF-kB pathway. CARD11 is recurrently mutated; MALT1 is part of the recurrent 18q21 amplification, often together with the anti-apoptotic BCL2 gene. A hallmark of PCNSL is an activated NF-κB pathway, although the genes of the NF-κB pathway are not recurrently mutated. Tonic BCR signaling activates at least three different pathways, including the NF-κB pathway, the PI3 kinase (PI3K) pathway, and the MAP kinase (MAPK) pathway. TLR signaling also activates the NF-κB pathway, the PI3K pathway, and the JAK/STAT pathway. The tumor suppressor gene CDKN2A, which encodes p14ARF and p16INK4a, is rendered non-functional in PCNSL through either mutation or methylation. TBL1XR1 and PRDM1 mutations are responsible for a shift in B cell differentiation to an IgM memory B cell-like phenotype. The synergistic effect of the various activated pathways, together with mutations in distinct genes and the constitutive expression of important transcription factors for B cell differentiation, including MYC and PAX5, results in tumor cell survival with increased proliferation and blocked apoptosis. In addition, a loss of MHC class I facilitates immune evasion in an immunoprivileged organ.

Candidate Homo sapiens genes, from OCR of the figure and alias matching: BCR, CD79A, BTK, BLNK, CBL, CARD11, BCL10, MALT1, TBL1XR1, CDKN2A, MYC, PAX5, PRDM1, MYD88
Candidate Mus musculus genes, from OCR of the figure and alias matching: Bcr, Cd79a, Btk, Blnk, Cbl, Card11, Bcl10, Malt1, Tbl1xr1, Cdkn2a, Myc, Pax5, Prdm1, Myd88
